Reaction: 2-Phosphoglycerate (MNXM481217) = (2R)-3-phosphoglycerate (MNXM727604)
Not balanced or not checked.
Compounds:
- 2-Phosphoglycerate (MNXM481217; seedM:cpd29964)
- (2R)-3-phosphoglycerate (MNXM727604; chebi:58272), C3H4O7P, charge -3, SMILES O=C([O-])[C@H](O)COP(=O)([O-])[O-]

The same reaction in each source database:
- ModelSEED: 3-Phosphoglycerate = 2-Phosphoglycerate

Names: Phosphoglycerate Mutase; JM_Cre_25; JM_Cre_27
EC numbers: 5.4.2.1 (Transferred entry: 5.4.2.11 and 5.4.2.12)
Source identifiers: ModelSEED rxn33847, ModelSEED rxn33848
MetaNetX MNXR180385
